# Developing
Organism: Homo sapiens
Source: UniProt tissue, tissue

Members (9):
1. DARS1, DEPDC5, FMN2, IGHMBP2, JUN, KIDINS220, MAGED2, SIX6, UNC5C